Ortholog: fatty acid-binding protein 6, ileal (gastrotropin)
KEGG ortholog K08755
Symbol: FABP6

Pathways
* PPAR signaling pathway (map03320)

Genes in model organisms
* Homo sapiens (human): FABP6
* Mus musculus (house mouse): Fabp6
* Rattus norvegicus (rat): Fabp6
* Danio rerio (zebrafish): fabp6

References
* Storch J and Thumser AE. Tissue-specific functions in the fatty acid-binding protein family. J Biol Chem 285:32679-83 (2010) PMID:20716527
* Oelkers P and Dawson PA. Cloning and chromosomal localization of the human ileal lipid-binding protein. Biochim Biophys Acta 1257:199-202 (1995) PMID:7619861
